MIBiG BGC0001474: thiopeptin

Organism: Streptomyces tateyamensis (NCBI taxon 565073)
Biosynthetic class: ribosomal, RiPP (RiPP type Thiopeptide; precursor peptide C7C46_13060, core VASASCTTCICTCSCSS)
Locus: PYBW01000040.1, positions 24523-52894
Annotation: completeness complete, quality questionable.

Compounds
thiopeptin: C71H84N18O18S6, 1668.4535 Da; SMILES C[C@H]([C@H](NC1=S)C2=NC([C@@H](N3)[C@](C4=NC(C(N[C@@](C(N/C(C5=N[C@@H](C(N[C@](C(C)(O)[C@@H](C)O)([H])C6=NC1=CS6)=O)CS5)=C\C)=O)([H])[C@@H](C)O)=O)=CS4)(NC([C@H](C)NC(C(NC([C@H](C)NC([C@H](C(C)C)N[C@@H]7C=CC8=C(N=C9C=C8[C@@H](O)C)[C@H]7O)=O)=O)=C)=O)=O)CC[C@@H]3C%10=NC(C(NC(C(NC(C(O)=O)=C)=O)=C)=O)=CS%10)=CS2)OC9=O; bioactivity: antibacterial; structure evidence: Mass spectrometry

Genes, in cluster order
C7C46_13030 (PYC80207.1; 334 aa, - strand): aminotransferase. predicted role: biosynthetic, additional; domain order Aminotran_1_2
C7C46_13035 (PYC80208.1; 144 aa, - strand): ester cyclase. predicted role: biosynthetic; domains PF07366
C7C46_13040 (PYC80209.1; 400 aa, - strand): acyl-CoA dehydrogenase. predicted role: biosynthetic, additional; domains Acyl-CoA_dh_N, Acyl-CoA_dh_1
C7C46_13045 (PYC80210.1; 291 aa, - strand): SAM-dependent methyltransferase
C7C46_13050 (PYC80211.1; 190 aa, - strand): hypothetical protein
C7C46_13055 (PYC80212.1; 336 aa, - strand): alpha/beta hydrolase. predicted role: biosynthetic, additional; domains Abhydrolase_6, PF00561
C7C46_13060 (PYC80213.1; 60 aa, + strand): hypothetical protein. predicted role: biosynthetic; domains thiostrepton
C7C46_13065 (PYC80214.1; 244 aa, + strand): hypothetical protein
C7C46_13070 (PYC80215.1; 872 aa, + strand): hypothetical protein. predicted role: biosynthetic; domains Lant_dehydr_N
C7C46_13075 (PYC80216.1; 333 aa, + strand): hypothetical protein. predicted role: biosynthetic; domains Lant_dehydr_C
C7C46_13080 (PYC80217.1; 368 aa, + strand): hypothetical protein. predicted role: biosynthetic; domains Lant_dehydr_C
C7C46_13085 (PYC80218.1; 533 aa, + strand): hypothetical protein
C7C46_13090 (PYC80219.1; 721 aa, + strand): hypothetical protein. predicted role: biosynthetic; domains YcaO, TIGR03604
C7C46_13095 (PYC80220.1; 452 aa, + strand): hypothetical protein. predicted role: biosynthetic, additional
C7C46_13100 (PYC80221.1; 431 aa, + strand): hypothetical protein. predicted role: biosynthetic, additional; domain order AMP-binding
C7C46_13105 (PYC80222.1; 408 aa, + strand): hypothetical protein. predicted role: biosynthetic, additional
C7C46_13110 (PYC80223.1; 800 aa, + strand): hypothetical protein. predicted role: biosynthetic; domains Lant_dehydr_N
C7C46_13115 (PYC80224.1; 167 aa, + strand): hypothetical protein
C7C46_13120 (PYC80225.1; 399 aa, + strand): hypothetical protein. predicted role: biosynthetic; domains YcaO
C7C46_13125 (PYC80226.1; 448 aa, + strand): hypothetical protein. predicted role: biosynthetic; domains TfuA
tsrT (C7C46_13130, PYC80227.1; 573 aa, + strand): tryptophan 2-C-methyltransferase. predicted role: other
C7C46_13135 (PYC80228.1; 263 aa, + strand): NAD(P)-dependent oxidoreductase. predicted role: biosynthetic, additional; domain order PKS_KR

References: PMID 29983054, PMID 5045467